Reaction catalysed:
- dehypoxanthine futalosine + S-adenosyl-L-methionine = cyclic dehypoxanthinylfutalosinate + 5'-deoxyadenosine + L-methionine + H(+)
Rhea reactions: dehypoxanthine futalosine + S-adenosyl-L-methionine = cyclic dehypoxanthinylfutalosinate + 5'-deoxyadenosine + L-methionine + H(+) (RHEA:33083)
Cofactors recorded on its proteins: [4Fe-4S] cluster (2)
Pathways recorded on its proteins:
- Quinol/quinone metabolism; menaquinone biosynthesis (2)

Swiss-Prot proteins (2 in 2 organisms):
- Halalkalibacterium halodurans (strain ATCC BAA-125 / DSM 18197 / FERM 7344 / JCM 9153 / C-125) (Bacillus halodurans): mqnC (Q9K864)
- Streptomyces coelicolor (strain ATCC BAA-471 / A3(2) / M145): mqnC (Q9XAP2)

This is EC 1.21.98.1, cyclic dehypoxanthinyl futalosine synthase.
Other names: dehypoxanthinyl futalosine cyclase
Class: Oxidoreductases (EC 1.-.-.-) > Catalyzing the reaction X-H + Y-H = 'X-Y' (EC 1.21.-.-) > With other, known acceptors (EC 1.21.98.-)
Comments:
- This enzyme is a member of the 'AdoMet radical' (radical SAM) family.
- The enzyme, found in several bacterial species, is part of the futalosine pathway for menaquinone biosynthesis.
- Formerly EC 1.21.99.2.
